Kinetic measurements of one enzymatic reaction
Mus musculus: meprin A (EC 3.4.24.18).
  forward direction; rate law Michaelis-Menten; pH 8.7; concentration(unknown compound) 1.6e-08 M, kcat 5 s^-1, Km(Arg-Pro-Pro-Gly-Npa-Lys-Pro-Phe-Arg) 0.000182 M, kcat/Km(Arg-Pro-Pro-Gly-Npa-Lys-Pro-Phe-Arg) 2.75e+04 M^-1 s^-1
Also curated for: Mus musculus EC 3.4.24.18 meprin A (PMID 1883833).

Reaction: H2O + Arg-Pro-Pro-Gly-Npa-Lys-Pro-Phe-Arg <-> Arg-Pro-Pro-Gly-Npa + Lys-Pro-Phe-Arg (SABIO-RK)
MetaNetX Reaction: MNXR172354